Organism: Pseudomonas aeruginosa PAO1
Location: Cytoplasmic Membrane
General function: transport, transmembrane transport
Specific function: transporter activity

Protein: cis,cis-muconate transporter MucK (mucK, PA1019)